Organism: Corynebacterium glutamicum ATCC 13032
Source: CoryneRegNet 7

Activated targets (1):
- whiB1 (cg0878): predicted, PMID 23608553

Repressed targets (1):
- trxB (cg3422): predicted, PMID 22098456

Regulon: whiB3 regulon
Regulator gene: cg0695
